Pfkm (MGI:MGI:97548)
GO-CAM causal activity model. Organism: Mus musculus.

Annotated activities:
- Pfkm has 6-phosphofructokinase activity [PMID 2521854]
- Pfkm has 6-phosphofructokinase activity; occurs in sperm [PMID 19889946]
- Pfkm has 6-phosphofructokinase activity; occurs in skeletal muscle tissue [PMID 17720578]
- Pfkm has identical protein binding; input Pfkm; occurs in sperm [PMID 19889946]
- Pfkm acts causally upstream of or within glycolytic process (occurs in skeletal muscle tissue) [PMID 19696889]
- Pfkm acts causally upstream of or within glycolytic process [PMID 17595219]
- Pfkm acts causally upstream of or within glycolytic process (occurs in sperm) [PMID 19889946]
- Pfkm acts causally upstream of or within positive regulation of insulin secretion [PMID 17595219]
- Pfkm acts causally upstream of or within glucose homeostasis [PMID 17595219]
- Pfkm acts causally upstream of or within glycogen catabolic process (occurs in skeletal muscle tissue) [PMID 19696889]
- Pfkm has phosphofructokinase activity; occurs in skeletal muscle tissue [PMID 11785984]
- Pfkm has protein binding; input Hk1; occurs in sperm [PMID 19889946]
- Pfkm has protein binding; input Gstm5; occurs in sperm [PMID 19889946]
Other statements:
- Pfkm (located in cytosol) [PMID 2521854]
- Pfkm (located in sperm principal piece (part of sperm)) [PMID 19889946]